Ortholog: sperm-associated antigen 17
KEGG ortholog K25533
Symbol: SPAG17

## Diseases
Spermatogenic failure (H01282)

## Functional classification
KEGG Orthology (KO) > Brite Hierarchies > Protein families: signaling and cellular processes > Cilium and associated proteins
Cilium and associated proteins > Motile cilia and associated proteins > Sperm associated proteins

## Genes in model organisms
Homo sapiens (human): SPAG17
Mus musculus (house mouse): Spag17
Rattus norvegicus (rat): Spag17
Danio rerio (zebrafish): spag17

## References
Zhang Z et al. Dissecting the axoneme interactome: the mammalian orthologue of Chlamydomonas PF6 interacts with sperm-associated antigen 6, the mammalian orthologue of Chlamydomonas PF16. Mol Cell Proteomics 4:914-23 (2005) doi:10.1074/mcp.M400177-MCP200
